Candidate Homo sapiens genes, from OCR of the figure and alias matching: TRAF3, TRAF1, TRAF2, JAK3, TRADD, GCKR, ATF2

Caption: The four pathways by which the EBV latent membrane protein 1 (LMP1) is thought to signal inside cells. LMP1 mediates nuclear factor κB (NF-κB) signaling through both the C-terminal activating region 1 (CTAR1) and CTAR2 domains via tumor necrosis factor receptor (TNFR) associated factor (TRAF) molecules. The TNFR associated death domain (TRADD)-TRAF2 complex, which binds to CTAR2, also activates the C-Jun N-terminal kinase (JNK)-AP-1 pathway. Both CTAR1 and CTAR2 use TRAF2 to signal via the p38/MAPK (mitogen activated protein kinase) axis. The recently identified box 1 and box 2 motifs (CTAR3) activate the Janus kinas (JAK)-STAT pathway. The net result of signaling along these pathways is the regulation of transcription of various cellular genes and is responsible for many of the pleiotropic effects of LMP1. (Source: Ref.)
Paper: Epstein-Barr Virus in Human Malignancy: A Special Reference to Epstein-Barr Virus associated Gastric Carcinoma. Mee Soo Chang, et al. Cancer Res Treat. 2005 Oct;37(5):257-267. PMC2785932, F3
Pathway figure: Four pathways by which the EBV latent membrane protein 1 (LMP1) is thought to signal inside cells
